Non-coding RNA expression profile alteration
Key event 2007, AOP-Wiki

Level of organisation: Molecular
Downstream events: Activation of inflammation pathway; Increase, Oxidative Stress; Epithelial Mesenchymal Transition; Fibroblast proliferation and differentiation; Apoptosis; Dysfunctional Autophagy

Part of:
- Adverse outcome pathway of PM-induced respiratory toxicity (AOP 452, as molecular initiating event)